MNXR202084: reaction in the MetaNetX namespace

Reaction: nicotinate (MNXM274) [side 1] + a carboxylate (MNXM739611) [side 2] = nicotinate (MNXM274) [side 2] + a carboxylate (MNXM739611) [side 1]
Mass and charge balanced. Transport between compartments.
Compounds:
- nicotinate (MNXM274; chebi:32544), C6H4NO2, charge -1, SMILES O=C([O-])C1=CN=CC=C1
- a carboxylate (MNXM739611; chebi:29067), CO2*, charge -1, SMILES [*]C(=O)[O-]

The same reaction in each source database:
- Rhea 74371: nicotinate(in) + a carboxylate(out) = nicotinate(out) + a carboxylate(in)
